Gene cluster studied by experiment.
Organism: Bifidobacterium longum
Genome: NZ_PJDO01000018.1, 15593-34141
Loci: DPC6321_RS09575-DPC6321_RS09635 (DPC6321_1809-DPC6321_1820)
Evidence: gene trait matching exercise
PMID: 29310579

Genes in order:

DPC6321_RS09570, 1-72 (+): Fic family protein
DPC6321_RS09575, 1-333 (-): hypothetical protein
DPC6321_RS09580, 640-1566 (-): transporter, TC 3.A.1.1.36
DPC6321_RS09585, 1563-2516 (-): transporter, TC 3.A.1.1.36
DPC6321_RS09590, 2652-3971 (-): signal transduction protein, SBP_bac_1
DPC6321_RS09595, 4389-5423 (-): CAZyme, GH43_26
DPC6321_RS09600, 5688-6632 (+): alpha/beta hydrolase
DPC6321_RS09605, 6744-7802 (-): transcription factor, LacI,DBD-SUPERFAMILY + 0036955
DPC6321_RS09610, 7918-10050 (-): CAZyme, GH43_27
DPC6321_RS09615, 10166-11761 (+): CAZyme, GH43_4
DPC6321_RS09620, 11918-13663 (+): CAZyme, GH43_4
DPC6321_RS09625, 13817-14029 (-): hypothetical protein
DPC6321_RS09630, 14013-16484 (-): CAZyme, GH51_2
DPC6321_RS09635, 16741-18549 (-): transporter, TC 3.A.1.106.3

The entry described above is arabinoxylan degradation locus of Bifidobacterium longum (PUL0300).